Diflunisal
Rattus norvegicus, Comparative Toxicogenomics Database, MeSH D004061

Diflunisal results in increased expression of mRNA:
- Il1b, Il6, Nos2, Tnf (PMID 15135310)
